MNXR197719: L-iditol 2-dehydrogenase

Reaction: NADH + keto-D-fructose + H(+) = D-mannitol + NAD(+)
Mass and charge balanced.
Compounds:
- NADH (MNXM10; chebi:57945), C21H27N7O14P2, charge -2, SMILES NC(=O)C1=CN([C@@H]2O[C@H](COP(=O)([O-])OP(=O)([O-])OC[C@H]3O[C@@H](N4C=NC5=C4N=CN=C5N)[C@H](O)[C@@H]3O)[C@@H](O)[C@H]2O)C=CC1
- keto-D-fructose (MNXM1363863; chebi:48095), C6H12O6, charge 0, SMILES O=C(CO)[C@@H](O)[C@H](O)[C@H](O)CO
- H(+) (MNXM1; mnx:PROTON), H, charge 1, SMILES [H+]
- D-mannitol (MNXM1104590; chebi:16899), C6H14O6, charge 0, SMILES OC[C@@H](O)[C@@H](O)[C@H](O)[C@H](O)CO
- NAD(+) (MNXM8; chebi:57540), C21H26N7O14P2, charge -1, SMILES NC(=O)C1=CC=C[N+]([C@@H]2O[C@H](COP(=O)([O-])OP(=O)([O-])OC[C@H]3O[C@@H](N4C=NC5=C4N=CN=C5N)[C@H](O)[C@@H]3O)[C@@H](O)[C@H]2O)=C1
EC numbers: 1.1.1.14 (L-iditol 2-dehydrogenase); 1.1.1.67 (mannitol 2-dehydrogenase)

The same reaction in each source database:
- MetaCyc MANNITOL-2-DEHYDROGENASE-RXN: NAD+ + D-mannitol <=> keto-D-fructose + NADH + H+
- SABIO-RK 1200: NAD+ + D-Mannitol = NADH + H+ + D-Fructose
